MNXR121405: (E)-2-methylbutanal oxime monooxygenase

Reaction: (E)-2-methylpropanal oxime (MNXM1368666) + a reduced flavin (MNXM728238) + O2 (MNXM735438) = 2-hydroxy-2-methylpropanenitrile (MNXM2066) + an oxidized flavin (MNXM729100) + 2 H2O (WATER)
Not balanced or not checked.
EC numbers: 1.14.14.41 ((E)-2-methylbutanal oxime monooxygenase)

The same reaction in each source database:
- MetaCyc RXN-18099: (E)-2-methylpropanal-oxime + a reduced [NADPH-hemoprotein reductase] + dioxygen => 2-hydroxy-2-methylpropanenitrile + an oxidized [NADPH-hemoprotein reductase] + 2 H2O
